# Mismatch repair deficiency
KEGG disease H00876
Category: Cancer

Mismatch repair (MMR) deficiency is a condition associated with DNA mismatch repair mutations. MMR deficiency is correlated with hereditary non-polyposis colorectal cancer (HNPCC) and some forms of sporadic tumors. HNPCC also referred to as Lynch syndrome, is an autosomal-dominant-inherited disorder characterized by predisposition to colorectal cancer and extracolonic malignancies, frequent multiple primary tumors in the same patient, and early age of cancer onset. A clinical variant of Lynch syndrome, Muir-Torre syndrome (MTS) is characterized by the association between one or more visceral malignancies, with at least one sebaceous skin tumor or keratoacanthoma. Turcot syndrome is characterized by the concurrence of primary brain tumors and colon cancers and/or multiple colorectal adenomas.

Genes:
  (MMRCS1/HNPCC2) MLH1 (mutL homolog 1)
  (MMRCS2/HNPCC1) MSH2 (mutS homolog 2)
  (MMRCS3/HNPCC5) MSH6 (mutS homolog 6)
  (MMRCS4/HNPCC4) PMS2 (PMS1 homolog 2, mismatch repair system component)
  (HNPCC7) MLH3 (mutL homolog 3)

Pathways:
  Mismatch repair (hsa03430)
  Fanconi anemia pathway (hsa03460)

Networks:
  Mismatch repair (nt06503)

Subgroups:
  Mismatch repair cancer syndrome (MMRCS)
  Hereditary non-polyposis colorectal cancer (HNPCC)
  Lynch syndrome

Classification:
  Human diseases in ICD-11 classification > 02 Neoplasms > Malignant neoplasms, except primary neoplasms of lymphoid, haematopoietic, central nervous system or related tissues > Malignant neoplasms, stated or presumed to be primary, of specified sites, except of lymphoid, haematopoietic, central nervous system or related tissues > Malignant neoplasms of digestive organs > Malignant neoplasms of intestine > Malignant neoplasms of large intestine > 2B9Y  Other specified malignant neoplasms of large intestine
  Pathway-based classification of diseases > Replication, repair and transcription > nt06503  Mismatch repair

Cross-references:
  ICD-11: 2B9Y
  MeSH: C536928
  OMIM: 276300 619096 619097 619101

References:
  Masuda K et al. Relationship between DNA Mismatch Repair Deficiency and Endometrial Cancer. Mol Biol Int 2011:256063 (2011) doi:10.4061/2011/256063
  Wimmer K et al. Diagnostic criteria for constitutional mismatch repair deficiency syndrome: suggestions of the European consortium 'care for CMMRD' (C4CMMRD). J Med Genet 51:355-65 (2014) doi:10.1136/jmedgenet-2014-102284
  Ricciardone MD et al. Human MLH1 deficiency predisposes to hematological malignancy and neurofibromatosis type 1. Cancer Res 59:290-3 (1999) PMID:9927033 [MLH1]
  Bougeard G et al. Early onset brain tumor and lymphoma in MSH2-deficient children. Am J Hum Genet 72:213-6 (2003) PMID:12549480 [MSH2]
  Menko FH et al. A homozygous MSH6 mutation in a child with cafe-au-lait spots, oligodendroglioma and rectal cancer. Fam Cancer 3:123-7 (2004) PMID:15340263 [MSH6]
  Nakagawa H et al. Mismatch repair gene PMS2: disease-causing germline mutations are frequent in patients whose tumors stain negative for PMS2 protein, but paralogous genes obscure mutation detection and interpretation. Cancer Res 64:4721-7 (2004) PMID:15256438 [PMS2]
